Compound: Aeruginopeptin 228B
KEGG compound C15747

[Properties]
Formula: C52H72N8O15
Exact mass: 1048.5117
Mol weight: 1049.1727
Sequence: 0 Hpl  1 Gln  2 Thr  3 Tyr  4 Ahp  5 Thr  6 Phe  7 Ile
Type: NRP
Organism: Microcystis aeruginosa M228

[Cross-references]
PubChem: 47205073
ChEBI: 80075
NIKKAJI: J2.795.932F
